# 4-[4-[[2-(4-chlorophenyl)-5,5-dimethyl-1-cyclohexenyl]methyl]-1-piperazinyl]-N-[4-[[(2R)-4-(4-morpholinyl)-1-(phenylthio)butan-2-yl]amino]-3-(trifluoromethylsulfonyl)phenyl]sulfonylbenzamide
Type: chemical
Organism: Homo sapiens
Identifier: CHEBI:94128

Targets:
- 4-[4-[[2-(4-chlorophenyl)-5,5-dimethyl-1-cyclohexenyl]methyl]-1-piperazinyl]-N-[4-[[(2R)-4-(4-morpholinyl)-1-(phenylthio)butan-2-yl]amino]-3-(trifluoromethylsulfonyl)phenyl]sulfonylbenzamide (chemical) down-regulates BCL2 by chemical inhibition. PMID 23336025, Other
- 4-[4-[[2-(4-chlorophenyl)-5,5-dimethyl-1-cyclohexenyl]methyl]-1-piperazinyl]-N-[4-[[(2R)-4-(4-morpholinyl)-1-(phenylthio)butan-2-yl]amino]-3-(trifluoromethylsulfonyl)phenyl]sulfonylbenzamide (chemical) down-regulates BCL2L1 by chemical inhibition. Other
- 4-[4-[[2-(4-chlorophenyl)-5,5-dimethyl-1-cyclohexenyl]methyl]-1-piperazinyl]-N-[4-[[(2R)-4-(4-morpholinyl)-1-(phenylthio)butan-2-yl]amino]-3-(trifluoromethylsulfonyl)phenyl]sulfonylbenzamide (chemical) down-regulates BCL2L2 by chemical inhibition. Other